PRPF19 (Homo sapiens): relations recorded in PhosphoSitePlus

PRPF19 has its phosphorylation controlled by ATM [PMID 22529335].